Regulon: bglJ regulon
Organism: Escherichia coli str. K-12 substr. MG1655
Source: Abasy Atlas
Regulator gene: b4366, DNA-binding transcriptional regulator BglJ

Activated targets (1):
- RcsB-BglJ: strong evidence
